Target: phosphodiesterase 2A
Class: enzyme
Family: Phosphodiesterases, 3',5'-cyclic nucleotide (PDEs)
Genes: human PDE2A; mouse Pde2a; rat Pde2a

Ligands:
Endogenous: cyclic GMP (activator, activation, non-selective; human)
Approved drug: milrinone (inhibitor, inhibition; pIC50 6.5; human; PMID 10644042)
BAY607550 (inhibitor, inhibition, selective; pIC50 8.3-8.8; human; PMID 15555642)
EHNA (inhibitor, inhibition, selective; pIC50 5.3; human; PMID 8730511)
PF-05180999 (inhibitor, inhibition; pIC50 8.8; human; PMID 29293004)
example 368 [WO2015164508] (inhibitor, inhibition; pIC50 7.0; human)

Rank order of potency: cyclic AMP >> cyclic GMP (Human)